EC 6.1.1.6: lysine-tRNA ligase (BRENDA) (part 1 of 6)
Reaction: ATP + L-lysine + tRNALys = AMP + diphosphate + L-lysyl-tRNALys
Class: Ligases > Forming carbon-oxygen bonds > Ligases forming aminoacyl-tRNA and related compounds
Synonyms: Lysyl-tRNA synthetase, Synthetase, lysyl-transfer ribonucleate, Lysyl-transfer ribonucleate synthetase, Lysyl-transfer RNA synthetase, L-Lysine-transfer RNA ligase, Lysine-tRNA synthetase, Lysine translase, More, Lysine--tRNA ligase, LysRS, LysRS-I, LysRS-II, LysRS2, LysRS1, class II lysyl-tRNA synthetase, class I lysyl-tRNA synthetase, lysine aminoacyl-tRNA synthetase, LysU, class 1 lysyl tRNA synthetase, mito-LysRS, cyto-LysRS, KRS-1, hKRS, GsLysRS, KARS, mitoKARS, cytoKARS, KRS, tRK1, class I LysRS, lysyl tRNA synthetase, LysX, cytoplasmic lysyl-tRNA synthetase, BBA_03037, PF3D7_1350100, PfKRS, lysS, MSMEG_6094, MSMEG_3796, lysS2, MSMEI_3707, lysylphosphatidylglycerol biosynthesis bifunctional protein, Ap4A synthase, MXAN_4731, mitochondrial lysyl-tRNA synthetase, preMsk1p, Msk1p, FOSTERSO_4045
BRENDA pathways: alanine metabolism; arginine metabolism; glutamate and glutamine metabolism; lysine metabolism
KEGG pathways: Aminoacyl-tRNA biosynthesis
MetaCyc pathways: tRNA charging

Dickman, S.R.; Boll, D.J. Differential purification of methionine-tRNA synthetase and lysine-tRNA synthetase from rabbit liver (1977), Biochem. Biophys. Res. Commun., 78, 1191-1197.
Organisms: Oryctolagus cuniculus
Substrates and products: ATP + lysine + tRNALys -> AMP + L-lysyl-tRNALys + diphosphate
Specific activity: 0.044 µmol/min/mg
Localisation: cytosol
Source tissue: liver

Samuelsson, T.; Lundvik, L. Purification and some properties of asparagine, lysine, serine, and valine:tRNA ligases from Bacillus stearothermophilus (1978), J. Biol. Chem., 253, 7033-7039.
Organisms: Geobacillus stearothermophilus
Substrates and products: ATP + lysine + tRNALys -> AMP + L-lysyl-tRNALys + diphosphate
Specific activity: 0.345 µmol/min/mg
Subunits: dimer (2 * 58000, SDS-PAGE)
Molecular weight: 58000 Da (2 * 58000, SDS-PAGE); 109000 Da (gel filtration); 112000 Da (equilibrium sedimentation measurement)
Thermal stability: 60 °C (after 4 h complete loss of aminoacylation activity, 3 min, stable in presence of all substrates except lysine); 70 °C (0.5 min, stable in presence of all substrates except lysine)
Storage: -80°C, 0.1 M potassium phosphate buffer, pH 7.0

Norcum, M.T. Isolation and electron microscopic characterization of the high molecular mass aminoacyl-tRNA synthetase complex from murine erythroleukemia cells (1989), J. Biol. Chem., 264, 15043-15051.
Organisms: Mus musculus
Source tissue: erythroleukemia cell
Subunits: high molecular mass aminoacyl-tRNA synthetase complex with a coherent structure that can be visualized by electron microscopy

Sivaram, P.; Vellekamp, G.; Deutscher, M.P. A role for lipids in the functional and structural properties of the rat liver aminoacyl-tRNA synthetase complex (1988), J. Biol. Chem., 263, 18891-18896.
Organisms: Rattus norvegicus
Source tissue: liver
Post-translational modification: lipoprotein high molecular weight aminoacyl-tRNA synthetase complex contains lipid. Delipidation does not affect the size or activity of the complex, but a variety of functional and structural properties of individual synthetases in the complex are altered: sensitivity to salts plus detergents, temperature inactivation, hydrophobicity, sensitivity to protease digestion

Freist, W.; Sternbach, H.; von der Haar, F.; Cramer, F. Threonyl-tRNA, lysyl-tRNA and arginyl-tRNA synthetases from baker's yeast. Substrate specificity with regard to ATP analogues (1978), Eur. J. Biochem., 84, 499-502.
Organisms: Saccharomyces cerevisiae
Substrates and products: 2-chloroadenosine 5'-triphosphate + lysine + tRNALys -> 2-chloroadenosine 5'-monophosphate + Lys-tRNALys + diphosphate; ATP + lysine + tRNALys -> AMP + L-lysyl-tRNALys + diphosphate; formycin 5'-triphosphate + L-lysine + tRNALys -> formycin 5'-monophosphate + diphosphate + L-lysyl-tRNALys
Metals and ions: Mg2+ (required)
Inhibitors (-): 2'-deoxyadenosine 5'-triphosphate; 2'-O-methyladenosine 5'-triphosphate; 3'-Deoxyadenosine 5'-triphosphate; 3'-O-Methyladenosine 5'-triphosphate; 5'-Triphosphates of purine riboside; 8-azidoadenosine; 8-Bromoadenosine; arabinofuranosyladenosine 5'-triphosphate; tubercidin 5'-triphosphate
KM: 0.1 mM for 2-Chloroadenosine 5'-triphosphate (aminoacylation); 0.2 mM for Formycin 5'-triphosphate (aminoacylation)

Airas, R.K. Differences in the magnesium dependences of the class I and class II aminoacyl-tRNA synthetases from Escherichia coli (1996), Eur. J. Biochem., 240, 223-231.
Organisms: Escherichia coli
Metals and ions: Mg2+ (requires three Mg2+ in the activation reaction (including the one in MgATP). Both MgPPi and Mg2PPi, participate in the pyrophosphorolysis of the aminoacyl adenylate)

Cirakoglu, B.; Waller, J.P. Leucyl-tRNA and lysyl-tRNA synthetases, derived from the high-Mr complex of sheep liver, are hydrophobic proteins (1985), Eur. J. Biochem., 151, 101-110.
Organisms: Ovis aries
Substrates and products: ATP + lysine + tRNALys -> AMP + L-lysyl-tRNALys + diphosphate
Source tissue: liver
Subunits: dimer (2 * 79000, SDS-PAGE)
Molecular weight: 79000 Da (2 * 79000, SDS-PAGE); 150000 Da (HPLC gel filtration)
Purification: from a high MW complex

Takita, T.; Ohkubo, Y.; Shima, H.; Muto, T.; Shimizu, N.; Sukata, H.; Ito, Y.; Saito, Y.; Inouye, K.; Hiromi, K.; Tonomura, B. Lysyl-tRNA synthetase from Bacillus stearothermophilus. Purification and fluorometric and kinetic analysis of the binding of substrates, L-lysine and ATP (1996), J. Biochem., 119, 680-689.
Organisms: Geobacillus stearothermophilus, Geobacillus stearothermophilus NCA1503
Protein: NCA1503 [Geobacillus stearothermophilus, Geobacillus stearothermophilus NCA1503]
Reaction and mechanism: ATP + L-lysine + tRNALys = AMP + diphosphate + L-lysyl-tRNALys (sequential ordered mechanism) [Geobacillus stearothermophilus]
Substrates and products: ATP + L-lysine + tRNALys <=> AMP + diphosphate + L-lysyl-tRNALys [Geobacillus stearothermophilus, Geobacillus stearothermophilus NCA1503]; ATP + lysine + tRNALys -> AMP + L-lysyl-tRNALys + diphosphate [Geobacillus stearothermophilus, Geobacillus stearothermophilus NCA1503]; lysine-dependent ATP-diphosphate exchange reaction: lysine + ATP + enzyme/lysine-AMP-enzyme + diphosphate [Geobacillus stearothermophilus, Geobacillus stearothermophilus NCA1503]; L-lysine-dependent synthesis of 5',5'-diadenosine tetraphosphate (Ap4A) [Geobacillus stearothermophilus, Geobacillus stearothermophilus NCA1503]
Inhibitors (-): 6-amino-n-hexanoic acid (ATP-diphosphate exchange reaction) [Geobacillus stearothermophilus]; adenosine [Geobacillus stearothermophilus]; ATP (substrate inhibition in the aminoacylation reaction above 0.4 mM, no inhibition in the ATP-diphosphate exchange reaction) [Geobacillus stearothermophilus]; cadaverine (ATP-diphosphate exchange reaction) [Geobacillus stearothermophilus]; L-Lysine amide (ATP-diphosphate exchange reaction) [Geobacillus stearothermophilus]; L-Lysine hydroxamate (ATP-diphosphate exchange reaction) [Geobacillus stearothermophilus]; Nepsilon-Acetyl-L-lysine (ATP-diphosphate exchange reaction) [Geobacillus stearothermophilus]
KM: 0.0164 mM for L-Lys (aminoacylation) [Geobacillus stearothermophilus]; 0.0232 mM for ATP (aminoacylation) [Geobacillus stearothermophilus]; 0.0236 mM for L-Lys (ATP-diphosphate exchange) [Geobacillus stearothermophilus]; 0.0651 mM for ATP (ATP-diphosphate exchange) [Geobacillus stearothermophilus]
kcat: 3.2 s-1 for L-lysine [Geobacillus stearothermophilus]; 40.9 s-1 for ATP (ATP-diphosphate exchange) [Geobacillus stearothermophilus]
Specific activity: 1.79 µmol/min/mg [Geobacillus stearothermophilus]
Subunits: dimer (2 * 57700, homodimer, SDS-PAGE, amino acid composition) [Geobacillus stearothermophilus]
Molecular weight: 57700 Da (2 * 57700, homodimer, SDS-PAGE, amino acid composition) [Geobacillus stearothermophilus]; 120000 Da (gel filtration) [Geobacillus stearothermophilus]
pH optimum: 8.3 [Geobacillus stearothermophilus]
Temperature optimum: 50 °C (aminoacylation reaction and ATP-diphosphate exchange, pH 8) [Geobacillus stearothermophilus]
Temperature range: inactive at 70°C [Geobacillus stearothermophilus]
pH stability: 8 (5 h, stable below 50°C) [Geobacillus stearothermophilus]
Thermal stability: 50 °C (stable below, pH 8.0, 5 h) [Geobacillus stearothermophilus]; 60 °C (after 4 h complete loss of aminoacylation activity, 3 min, stable in presence of all substrates except lysine) [Geobacillus stearothermophilus]

Freist, W.; Sternbach, H.; Cramer, F. Lysyl-tRNA synthetase from yeast. Discrimination of amino acids by native and phosphorylated species (1992), Eur. J. Biochem., 204, 1015-1023.
Organisms: Saccharomyces cerevisiae
Protein: commercial baker's yeast
Substrates and products: ATP + lysine + tRNALys -> AMP + L-lysyl-tRNALys + diphosphate; discrimination of amino acids by native and phosphorylated enzyme species, relative low discrimination factors

Cusack, S.; Yaremchuk, A.; Tukalo, M. The crystal structures of T. thermophilus lysyl-tRNA synthetase complexed with E. coli tRNALys and a T. thermophilus tRNALys transcript: anticodon recognition and conformational changes upon binding of a lysyl-adenylate analogue (1996), EMBO J., 15, 6321-6334.
Organisms: Thermus thermophilus
Substrates and products: ATP + lysine + tRNALys -> AMP + L-lysyl-tRNALys + diphosphate
Crystal structure: crystal structure of lysyl-tRNA synthetase complexed with Escherichia coli tRNALys

Onesti, S.; Miller, A.D.; Brick, P. The crystal structure of the lysyl-tRNA synthetase from Escherichia coli (1995), Structure, 15, 163-176.
Organisms: Escherichia coli
Substrates and products: ATP + lysine + tRNALys -> AMP + L-lysyl-tRNALys + diphosphate
Subunits: dimer (homodimer)
Crystal structure: determined to 2.8 A resolution with lysine bound to the active site

Jakubowski, H. The plant aminoacyl-tRNA synthetases. 2'-DeoxyATP and ATP in reactions catalysed by yellow lupin aminoacyl-tRNA synthetase (1980), Acta Biochim. Pol., 27, 321-333.
Organisms: Lupinus luteus
Substrates and products: ATP + lysine + tRNALys -> AMP + L-lysyl-tRNALys + diphosphate; dATP + lysine + tRNALys -> dAMP + L-lysyl-tRNALys + diphosphate
Source tissue: seed

Hele, P.; Barber, R. Lysyl tRNA synthetase of Escherichia coli. Formation and reactions of ATP-enzyme and lysyl-AMP-enzyme complexes (1972), Biochim. Biophys. Acta, 258, 319-331.
Organisms: Escherichia coli, Escherichia coli B / ATCC 11303
Protein: B [Escherichia coli, Escherichia coli B / ATCC 11303]
Substrates and products: ATP + lysine + tRNALys -> AMP + L-lysyl-tRNALys + diphosphate [Escherichia coli, Escherichia coli B / ATCC 11303]; lysine-dependent ATP-diphosphate exchange reaction: lysine + ATP + enzyme/lysine-AMP-enzyme + diphosphate [Escherichia coli, Escherichia coli B / ATCC 11303]
Metals and ions: Mg2+ (formation of Lys-tRNALys from lysine, tRNA and ATP-enzyme complex or ATP is dependent on Mg2+) [Escherichia coli]; NH4+ (synthesis of lysyl-tRNA from lysyl-AMP-enzyme is dependent on NH4+ or other monovalent cations) [Escherichia coli]
Inhibitors (-): Mg2+ (synthesis of lysyl-tRNA from lysyl-AMP-enzyme inhibited, formation of Lys-tRNALys from lysine, tRNA and ATP-enzyme complex or ATP is dependent on Mg2+) [Escherichia coli]; NH4+ (formation of Lys-tRNALys from lysine, tRNA and ATP-enzyme complex or ATP) [Escherichia coli]
KM: 0.004 mM for Lys (aminoacylation) [Escherichia coli]; 0.005 mM for L-Lys (aminoacylation, enzyme form EII) [Escherichia coli]
Specific activity: 19.6 µmol/min/mg (ATP-diphosphate exchange) [Escherichia coli]
Subunits: dimer (1 * 72000 + 1 + 62000, SDS-PAGE) [Escherichia coli]
Molecular weight: 72000 Da (1 * 72000 + 1 + 62000, SDS-PAGE) [Escherichia coli]; 150000 Da (gel filtration) [Escherichia coli]
Storage: -15°C, 2 years [Escherichia coli]; 4°C, 8 months [Escherichia coli]

Kisselev, L.L.; Baturina, I.D. Two enzymatically active forms of lysyl-tRNA synthetase from E. coli B (1972), FEBS Lett., 22, 231-234.
Organisms: Escherichia coli, Escherichia coli B / ATCC 11303
Protein: B [Escherichia coli, Escherichia coli B / ATCC 11303]
Substrates and products: ATP + lysine + tRNALys -> AMP + L-lysyl-tRNALys + diphosphate [Escherichia coli, Escherichia coli B / ATCC 11303]
Inhibitors (-): KCl [Escherichia coli]
KM: 0.002 mM for tRNALys (aminoacylation, enzyme form EI) [Escherichia coli]; 0.005 mM for L-Lys [Escherichia coli]; 0.0057 mM for tRNALys (aminoacylation, enzyme form EII) [Escherichia coli]; 0.006 mM for L-Lys (aminoacylation, enzyme form EI) [Escherichia coli]; 0.037 mM for ATP (aminoacylation, enzyme form EII) [Escherichia coli]; 0.33 mM for ATP (aminoacylation, enzyme form EI) [Escherichia coli]
Specific activity: 405 µmol/min/mg [Escherichia coli]
Molecular weight: 90000 Da (gel filtration) [Escherichia coli]; 100000 Da (sucrose density gradient centrifugation) [Escherichia coli]
Thermal stability: 40 °C (5 min, 80% loss of activity) [Escherichia coli]
Purification: two enzymatically active forms [Escherichia coli]

Baturina, I.D.; Gnutchev, N.V.; Khomutov, R.M.; Kisselev, L.L. Substrate specificity of lysyl-tRNA synthetase from E. coli B (1972), FEBS Lett., 22, 235-237.
Organisms: Escherichia coli, Escherichia coli B / ATCC 11303
Protein: B [Escherichia coli, Escherichia coli B / ATCC 11303]
Substrates and products: ATP + lysine + tRNALys -> AMP + L-lysyl-tRNALys + diphosphate [Escherichia coli, Escherichia coli B / ATCC 11303]
Inhibitors (-): D-Lysine [Escherichia coli]; L-Lysine amide [Escherichia coli]; L-Lysine ethyl ester [Escherichia coli]; L-Lysine hydrazide [Escherichia coli]; L-Lysine methyl ester [Escherichia coli]
KM: 0.0025 mM for L-Lys [Escherichia coli]

Ísterberg, R.; Sjöberg, B.; Rymo, L.; Lagerkvist, U. Small-angle scattering study of lysine transfer RNA ligase from yeast (1973), J. Mol. Biol., 77, 153-158.
Organisms: Saccharomyces cerevisiae, Saccharomyces cerevisiae C836
Protein: C836 [Saccharomyces cerevisiae, Saccharomyces cerevisiae C836]
Substrates and products: ATP + lysine + tRNALys -> AMP + L-lysyl-tRNALys + diphosphate [Saccharomyces cerevisiae, Saccharomyces cerevisiae C836]
Molecular weight: 114000 Da (small-angle X-ray scattering) [Saccharomyces cerevisiae]; 138000 Da (equilibrium sedimentation measurement) [Saccharomyces cerevisiae]

Goto, T.; Schweiger, A. Lysyl-tRNA synthetase from rat liver. Partial purification and evidence that this enzyme is associated with arginyl-tRNA synthetase (1973), Hoppe-Seyler's Z. Physiol. Chem., 354, 1027-1033.
Organisms: Rattus norvegicus
Natural substrates and products: ATP + lysine + tRNALys -> ? (primary role is the translation of genetic information into protein structure)
Substrates and products: ATP + lysine + tRNALys -> AMP + L-lysyl-tRNALys + diphosphate
Source tissue: liver
Stability: freezing and thawing causes loss of activity
Storage: 0°C, stable in 10% glycerol after each purification step

Moline, G.; Hampel, A.; Enger, M.D. Polyribosomal and particulate distribution of lysyl- and phenylalanyl-transfer ribonucleic acid synthetases (1974), Biochem. J., 143, 191-195.
Organisms: Cricetulus griseus
Substrates and products: ATP + lysine + tRNALys -> AMP + L-lysyl-tRNALys + diphosphate
Localisation: polyribosome (associated with); ribosome (associated with)
Source tissue: ovary

Dittgen, R.M.; Leberman, R. Multiple forms of lysyl-tRNA synthetase from Escherichia coli (1976), Hoppe-Seyler's Z. Physiol. Chem., 357, 543-551.
Organisms: Escherichia coli, Escherichia coli MRE 600
Protein: MRE600 [Escherichia coli, Escherichia coli MRE 600]
Substrates and products: ATP + lysine + tRNALys -> AMP + L-lysyl-tRNALys + diphosphate [Escherichia coli, Escherichia coli MRE 600]
Purification: multiple forms [Escherichia coli]

Johnson, D.L.; Dang, C.V.; Yang, D.C.H. Purification and characterization of lysyl-tRNA synthetase after dissociation of the particulate aminoacyl-tRNA synthetases from rat liver (1980), J. Biol. Chem., 255, 4362-4366.
Organisms: Rattus norvegicus
Substrates and products: ATP + L-lysine + tRNALys from rat liver -> AMP + diphosphate + L-lysyl-tRNALys; ATP + lysine + tRNALys -> AMP + L-lysyl-tRNALys + diphosphate
KM: 0.00015 mM for ATP; 0.00057 mM for tRNALys from rat liver; 0.0024 mM for Lys
Specific activity: 0.449 µmol/min/mg
Source tissue: liver
Subunits: dimer (2 * 66000, SDS-PAGE)
Molecular weight: 66000 Da (2 * 66000, SDS-PAGE); 129000 Da (gel filtration)
Purification: from 24S enzyme complex

Glinski, R.L.; Gainey, P.C.; Mawhinney, T.P.; Hilderman, R.H. Evidence that lysyl- and/or arginyl-tRNA synthetases from rat liver contain carbohydrate (1979), Biochem. Biophys. Res. Commun., 88, 1052-1061.
Organisms: Rattus norvegicus
Substrates and products: ATP + lysine + tRNALys -> AMP + L-lysyl-tRNALys + diphosphate
Source tissue: liver
Post-translational modification: glycoprotein (nearly 14% w/w, mannose, fucose, glucose, galactose, N-acetylglucosamine, N-acetylgalactosamine)
Molecular weight: 240000 Da (gel filtration)
Purification: multiple molecular forms

Freist, W.; Cramer, F. Phenylalanyl-tRNA, lysyl-tRNA, isoleucyl-tRNA and arginyl-tRNA synthetases. Substrate specificity in the ATP-diphosphate exchange with regard to ATP analogs (1980), Eur. J. Biochem., 107, 47-50.
Organisms: Saccharomyces cerevisiae
Substrates and products: ATP + lysine + tRNALys -> AMP + L-lysyl-tRNALys + diphosphate; lysine-dependent ATP-diphosphate exchange reaction: lysine + ATP + enzyme/lysine-AMP-enzyme + diphosphate; substrate specificity in the ATP-diphosphate exchange with regard to ATP analogs
Inhibitors (-): 3'-Deoxyadenosine 5'-triphosphate (inhibitor in aminoacylation, good substrate in ATP-diphosphate exchange)
KM: Km values of ATP analogues in ATP-diphosphate exchange

Dang, C.V. High molecular weight complex formation of rat liver lysyl-tRNA synthetase reduces enzyme lability to thermal inactivation (1982), Biochem. Biophys. Res. Commun., 106, 44-47.
Organisms: Rattus norvegicus
Substrates and products: ATP + lysine + tRNALys -> AMP + L-lysyl-tRNALys + diphosphate
Source tissue: liver
Thermal stability: 24 S complex lysyl-tRNA synthetase activity is more resistant to thermal inactivation than the 6S free lysyl-tRNA synthetase activity at 30°C, 37°C and 43°C

Van Dang, C.; Mawhinney, T.P.; Hilderman, R.H. Characterization of a homogeneous arginyl- and lysyl-tRNA synthetase complex isolated from rat liver. Arginyl- and lysyl-tRNA synthetases contain carbohydrates (1982), Biochemistry, 21, 4891-4895.
Organisms: Rattus norvegicus
Substrates and products: ATP + lysine + tRNALys -> AMP + L-lysyl-tRNALys + diphosphate
Source tissue: liver
Post-translational modification: glycoprotein (mannose and acetylglucosamine)

Plateau, P.; Blanquet, S. Zinc-dependent synthesis of various dinucleoside 5', 5'''-P1, P3-tri or 5', 5'''-P1,P4-tetraphosphates by Escherichia coli lysyl-tRNA synthetase (1982), Biochemistry, 21, 5273-5279.
Organisms: Escherichia coli
Substrates and products: ATP + lysine + tRNALys -> AMP + L-lysyl-tRNALys + diphosphate; synthesis of mixed dinucleoside 5',5'''-P1,P4-triphosphates or 5',5''''-P1,P4-tetraphosphates resulting from the reaction of lysyl adenylate with a variety of ribonucleotide 5'-triphosphates, ribonucleotide 5'-diphosphates, deoxyribonucleotide 5'-diphosphates or deoxyribonucleotide 5'-triphosphates; L-lysine-dependent synthesis of 5',5'-diadenosine tetraphosphate (Ap4A)
Metals and ions: Zn2+ (0.06 mM, 50% inhibition of aminoacylation, stimulation of synthesis of mixed dinucleoside 5',5'''-P1,P4-tri- or 5',5''''-P1,P4-tetraphosphates resulting from the reaction of lysyl adenylate with a variety of ribo- (or deoxyribo-)nucleotides 5'-tri-(or 5'-di-)phosphates); Zn2+ (stimulation of diadenosine 5',5'''-P1,P4-tetraphosphate synthetase activity)

Hilderman, R.H. Characterization of a homogeneous complex of arginyl- and lysyl-tRNA synthetase. Zinc and adenosine 5'-phosphate dependent synthesis of diadenosine 5',5'''-P1,P4-tetraphosphate (1983), Biochemistry, 22, 4353-4357.
Organisms: Rattus norvegicus
Substrates and products: AMP + ATP -> diadenosine 5',5''-P1,P4-tetraphosphate + ?; ATP + lysine + tRNALys -> AMP + L-lysyl-tRNALys + diphosphate; L-lysine-dependent synthesis of 5',5'-diadenosine tetraphosphate (Ap4A)
Metals and ions: Zn2+ (stimulation of diadenosine 5',5'''-P1,P4-tetraphosphate synthetase activity)
Activators (+): AMP (stimulation of diadenosine 5',5'''-P1,P4-tetraphosphate synthetase activity); Diphosphatase (stimulation of diadenosine 5',5'''-P1,P4-tetraphosphate synthetase activity)
KM: 1.5 mM for AMP (5',5'''-P1,P4-tetraphosphate formation); 2.1 mM for ATP (5',5'''-P1,P4-tetraphosphate formation)
Source tissue: liver

Hilderman, R.H.; Zimmerman, J.K.; Dang, C.V.; Grothusen, J.R. Characterization of a homogeneous arginyl- and lysyl-tRNA synthetase complex isolated from rat liver (1983), J. Biol. Chem., 258, 13592-13596.
Organisms: Rattus norvegicus
Reaction and mechanism: ATP + L-lysine + tRNALys = AMP + diphosphate + L-lysyl-tRNALys (sequential ordered mechanism)
Substrates and products: ATP + lysine + tRNALys -> AMP + L-lysyl-tRNALys + diphosphate
Source tissue: liver

Wahab, S.Z.; Yang, D.C.H. Influence of supramolecular structure on the enzyme mechanism of rat liver lysyl-tRNA synthetase-catalyzed reactions (1985), J. Biol. Chem., 260, 12735-12739.
Organisms: Rattus norvegicus
Substrates and products: ATP + ATP -> diadenosine 5',5''-P1,P4-tetraphosphate + diphosphate (the mechanism of the the enzyme in the 18S multienzyme complex is ordered bi uni uni bi ping-pong, the mechanism of the free enzyme is random); ATP + lysine + tRNALys -> AMP + L-lysyl-tRNALys + diphosphate
Source tissue: liver

Wahab, S.Z.; Yang, D.C.H. Comparison of the enzymatic behavior of high molecular weight and free lysyl-tRNA synthetase from rat liver. Kinetic analysis of lysylation of tRNA (1986), Arch. Biochem. Biophys., 249, 407-417.
Organisms: Rattus norvegicus
Substrates and products: ATP + L-lysine + tRNALys <=> AMP + diphosphate + L-lysyl-tRNALys; ATP + lysine + tRNALys -> AMP + L-lysyl-tRNALys + diphosphate
KM: 0.000007 mM for tRNALys (lysylation, free enzyme); 0.00002 mM for tRNALys (lysylation, 18S synthetase complex); 0.0037 mM for Lys (lysylation, 18S synthetase complex); 0.0047 mM for Lys (lysylation, free enzyme); 0.005 mM for L-Lys (ATP, , lysylation, free enzyme); 0.01 mM for ATP (lysylation, 28S synthetase complex)
kcat: 2.7 s-1 for tRNALys (18S synthetase complex); 5.5 s-1 for tRNALys (free enzyme)
Source tissue: liver

Madan Kumar, A.; Nayak, R. Rapid isolation of lysyl-tRNA synthetase from rat liver (1988), Biochem. Biophys. Res. Commun., 152, 593-597.
Organisms: Rattus norvegicus
Substrates and products: ATP + lysine + tRNALys -> AMP + L-lysyl-tRNALys + diphosphate
Specific activity: 0.427 µmol/min/mg
Source tissue: liver

Shiba, K. Human lysyl-tRNA synthetase accepts nucleotide 73 variants and rescues E. coli double defection mutant (1997), J. Biol. Chem., 272, 22809-22816.
Organisms: Homo sapiens
Substrates and products: ATP + lysine + tRNALys -> AMP + L-lysyl-tRNALys + diphosphate (accepts tRNA nucleotide 73 variants: G73, A73, C73 and U73, E. coli tRNA is aminoacylated)
Cloning: expression in Escherichia coli

Jakubowski, H. Misacylation of tRNALys with noncognate amino acids by lysyl-tRNA synthetase (1999), Biochemistry, 38, 8088-8093.
Organisms: Escherichia coli
Protein: homogenously purified recombinant enzyme, class II enzyme
Reaction and mechanism: ATP + L-lysine + tRNALys = AMP + diphosphate + L-lysyl-tRNALys (two-step reaction mechanism)
Natural substrates and products: ATP + lysine + tRNALys <=> AMP + L-lysyl-tRNALys + diphosphate (the enzymes major function is to provide Lys-tRNALys fpr protein biosynthesis)
Substrates and products: AMP + diphosphate + L-arginyl-tRNALys <=> ATP + L-arginine + tRNALys; AMP + diphosphate + L-lysyl-tRNALys <=> ATP + L-lysine + tRNALys; AMP + diphosphate + L-methionyl-tRNALys <=> ATP + L-methionine + tRNALys; AMP + L-threonyl-tRNALys + diphosphate <=> ATP + L-threonine + tRNALys; ATP + L-alanine + tRNALys <=> AMP + L-alanyl-tRNALys + diphosphate (264000fold lower activity than with L-lysine, deacylation of the mischarged tRNALys, addition of 2 mM L-lysine abolishes the reaction); ATP + L-arginine + tRNALys <=> AMP + L-arginyl-tRNALys + diphosphate (best noncognate amino acid substrate, 1600fold lower activity than with L-lysine, addition of 2 mM L-lysine abolishes the reaction); ATP + L-cysteine + tRNALys <=> AMP + L-cysteinyl-tRNALys + diphosphate (750000fold lower activity than with L-lysine, deacylation of the mischarged tRNALys, addition of 2 mM L-lysine abolishes the reaction); ATP + L-leucine + tRNALys <=> AMP + L-leucyl-tRNALys + diphosphate (132000fold lower activity than with L-lysine, addition of 2 mM L-lysine abolishes the reaction); ATP + L-lysine -> ? (a small fraction of lysine is converted to lysine lactam in absence or presence of tRNALys); ATP + L-lysine + tRNALys <=> AMP + L-lysyl-tRNALys + diphosphate (cognate amino acid, best substrate, two-step reaction mechanism, limited selectivity in the aminoacylation reaction due to inefficient editing of some amino acids, e.g. Met, Leu, Cys, Ala, Thr, by pre-transfer mechanism or the absence of post-transfer editing of other amino acids e.g. Arg, Ser, a small fraction of lysine is converted to lysine lactam); ATP + L-methionine + tRNALys <=> AMP + L-methionyl-tRNALys + diphosphate (32000fold lower activity than with L-lysine, addition of 2 mM L-lysine abolishes the reaction); ATP + L-ornithine -> ? (L-ornithine is converted to ornithine lactam in absence or presence of tRNALys); ATP + L-serine + tRNALys <=> AMP + L-seryl-tRNALys + diphosphate (562000fold lower activity than with L-lysine, deacylation of the mischarged tRNALys, addition of 2 mM L-lysine abolishes the reaction); ATP + L-threonine + tRNALys <=> AMP + L-threonyl-tRNALys + diphosphate (16000fold lower activity than with L-lysine, addition of 2 mM L-lysine abolishes the reaction); the enzyme possesses an efficient pre-transfer editing mechanism which prevents misacylation of tRNALys with ornithine, which results in cyclization to ornithine lactam
Cofactors: ATP
Metals and ions: Mg2+ (required)
Activators (+): dithiothreitol (activates 30fold the aminoacylation raection)
kcat: 0.00023 s-1 for L-lysyl-tRNALys (deacylation reaction, pH 7.4, 37°C, in absence of DTT); 0.00056 s-1 for L-methionyl-tRNALys (deacylation reaction, pH 7.4, 37°C, in absence or presence of 50 mM DTT); 0.00065 s-1 for L-lysine (L-lysine lactam formation, pH 7.4, 37°C); 0.00067 s-1 for L-arginyl-tRNALys (deacylation reaction, pH 7.4, 37°C, in absence or presence of 50 mM DTT); 0.00076 s-1 for L-threonyl-tRNALys (deacylation reaction, pH 7.4, 37°C, in absence or presence of 50 mM DTT); 0.0088 s-1 for L-lysyl-tRNALys (deacylation reaction, pH 7.4, 37°C, in presence of 50 mM DTT)
Specific activity: editing and aminoacylation reaction with several amino acids, up to 500fold variations in catalytic efficiencies
pH optimum: 7.4 (assay at)
Temperature optimum: 37 °C (assay at)
Cloning: overexpression in strain JM101
Names used: L-Lysine-transfer RNA ligase; Lysine translase; Lysine--tRNA ligase; Lysine-tRNA synthetase; LysRS; Lysyl-transfer ribonucleate synthetase; Lysyl-transfer RNA synthetase; Lysyl-tRNA synthetase; Synthetase, lysyl-transfer ribonucleate

Onesti, S.; Desogus, G.; Brevet, A.; Chen, J.; Plateau, P.; Blanquet, S.; Brick, P. Structural studies of lysyl-tRNA synthetase: conformational changes induced by substrate binding (2000), Biochemistry, 39, 12853-12861.
Organisms: Escherichia coli
Protein: lysS (P0A8N3) (class II enzyme)
Reaction and mechanism: ATP + L-lysine + tRNALys = AMP + diphosphate + L-lysyl-tRNALys (active site structure and substrate binding)
Natural substrates and products: ATP + L-lysine + tRNALys -> AMP + L-lysyl-tRNALys + diphosphate
Cofactors: ATP
Subunits: dimer (2 * 58000, recombinant enzyme, crystal structure)
Molecular weight: 58000 Da (2 * 58000, recombinant enzyme, crystal structure)
Crystal structure: unliganded enzyme and in complex with L-lysine, vapor diffusion hanging drop method, protein solution: 20 mg/ml protein, 20 mM Tris-HCl, pH 8.0, 10 mM 2-mercaptoethanol, 10 mM MgCl2, plus equal volume of reservoir solution: 0.1 M HEPES, pH 7.5, 46-50% saturated ammonium sulfate solution, 2-4% polyethylene glycol 400, 15-20% glycerol, 4-18°C, X-ray difraction structure determination at 2.7 A resolution, and analysis
Cloning: recombinant expression
Purification: recombinant enzyme
Names used: L-Lysine-transfer RNA ligase; Lysine translase; Lysine--tRNA ligase; Lysine-tRNA synthetase; LysRS; Lysyl-transfer ribonucleate synthetase; Lysyl-transfer RNA synthetase; Lysyl-tRNA synthetase; Synthetase, lysyl-transfer ribonucleate

Takita, T.; Shimizu, N.; Sukata, T.; Hashimoto, S.; Akita, E.; Yokota, T.; Esaki, N.; Soda, K.; Inouye, K.; Tonomura, B.i. Lysyl-tRNA synthetase of Bacillus stearothermophilus:molecular cloning and expression of the gene (2000), Biosci. Biotechnol. Biochem., 64, 432-437.
Organisms: Geobacillus stearothermophilus
Protein: lysS (Q9RHV9) (NCA1503, native purified class II enzyme)
Natural substrates and products: ATP + L-lysine + tRNALys -> AMP + L-lysyl-tRNALys + diphosphate
Cofactors: ATP
Metals and ions: Mg2+ (required)
KM: 0.016 mM for L-lysine (native enzyme, pH 8.0, 30°C); 0.023 mM for ATP (native enzyme, pH 8.0, 30°C); 0.023 mM for L-lysine (recombinant T7-tagged enzyme, pH 8.0, 30°C); 0.024 mM for L-lysine (recombinant enzyme without t7-tag); 0.041 mM for ATP (recombinant T7-tagged enzyme, pH 8.0, 30°C); 0.043 mM for ATP (recombinant enzyme without t7-tag)
kcat: 3.2 s-1 for L-lysine (native enzyme, pH 8.0, 30°C); 3.6 s-1 for L-lysine (recombinant enzyme without t7-tag); 4.1 s-1 for L-lysine (recombinant T7-tagged enzyme, pH 8.0, 30°C)
Subunits: dimer
Molecular weight: 70600 Da (recombinant enzyme, gel filtration)
pH optimum: 8 (assay at)
Temperature optimum: 30 °C (assay at)
Cloning: DNA and amino acid sequence determination and analysis, expression as T7-tagged enzyme in Escherichia coli BL21(DE3)
Purification: recombinant T7-tagged enzyme from Escherichia coli BL21(DE3)
Names used: L-Lysine-transfer RNA ligase; Lysine translase; Lysine--tRNA ligase; Lysine-tRNA synthetase; LysRS; Lysyl-transfer ribonucleate synthetase; Lysyl-transfer RNA synthetase; Lysyl-tRNA synthetase; Synthetase, lysyl-transfer ribonucleate

Takita, T.; Akita, E.; Inouye, K.; Tonomura, B.i. Lysyl-tRNA synthetase from Bacillus stearothermophilus. Stopped-flow kinetic analysis of enzyme.lysyladenylate formation (1998), J. Biochem., 124, 45-50.
Organisms: Geobacillus stearothermophilus
Protein: NCA1503, purified enzyme
Reaction and mechanism: ATP + L-lysine + tRNALys = AMP + diphosphate + L-lysyl-tRNALys (two-step binding mechanism)
Natural substrates and products: ATP + lysine + tRNALys <=> AMP + L-lysyl-tRNALys + diphosphate
Substrates and products: ATP + L-lysine + tRNALys <=> AMP + L-lysyl-tRNALys + diphosphate (the L-lysine binding process is much faster than the ATP binding process); ATP + L-lysine amide + tRNALys <=> AMP + L-amino-lysyl-tRNALys + diphosphate; ATP + L-lysine hydroxamate + tRNALys <=> AMP + L-lysine hydroxamoyl-tRNALys + diphosphate
Cofactors: ATP (hyperbolic dependence of kapp on the initial ATP concentration, ATP binding to the enzyme-L-lysine complex follows a two-step mechanism)
KM: kinetics
kcat: hyperbolic dependence of kapp on the initial ATP concentration; 14.5 s-1 for L-Lysine amide (forward reaction, pH 8.0, 30°C); 45.7 s-1 for L-lysine (forward reaction, pH 8.0, 30°C); 221 s-1 for L-Lysine hydroxamate (forward reaction, pH 8.0, 30°C)
Subunits: dimer (2 * 57700, SDS-PAGE)
Molecular weight: 57700 Da (2 * 57700, SDS-PAGE); 115400 Da (about)
pH optimum: 8 (assay at)
Temperature optimum: 30 °C (assay at)
Names used: L-Lysine-transfer RNA ligase; Lysine translase; Lysine--tRNA ligase; Lysine-tRNA synthetase; LysRS; Lysyl-transfer ribonucleate synthetase; Lysyl-transfer RNA synthetase; Lysyl-tRNA synthetase; Synthetase, lysyl-transfer ribonucleate